Thiamine diphosphate biosynthesis in Vibrio cholerae serotype O1 (strain ATCC 39315 / El Tor Inaba N16961)

Class: Cofactor biosynthesis

Member: Phosphomethylpyrimidine synthase, gene thiC (VC_0061), UniProt Q9KVS8, EC 4.1.99.17
  5-amino-1-(5-phospho-beta-D-ribosyl)imidazole + S-adenosyl-L-methionine = 4-amino-2-methyl-5-(phosphooxymethyl)pyrimidine + CO + 5'-deoxyadenosine + formate + L-methionine + 3 H(+) [RHEA:24840]
  Cofactors: [4Fe-4S] cluster
  Evidence for the pathway: by sequence model
Member: Thiazole synthase, gene thiG (VC_0065), UniProt Q9KVS4, EC 2.8.1.10
  [ThiS sulfur-carrier protein]-C-terminal-Gly-aminoethanethioate + 2-iminoacetate + 1-deoxy-D-xylulose 5-phosphate = [ThiS sulfur-carrier protein]-C-terminal Gly-Gly + 2-[(2R,5Z)-2-carboxy-4-methylthiazol-5(2H)-ylidene]ethyl phosphate + 2 H2O + H(+) [RHEA:26297]
  Location: Cytoplasm
  Function: Catalyzes the rearrangement of 1-deoxy-D-xylulose 5-phosphate (DXP) to produce the thiazole phosphate moiety of thiamine. Sulfur is provided by the thiocarboxylate moiety of the carrier protein ThiS. In vitro, sulfur can be provided by H(2)S.
  Evidence for the pathway: by sequence model
Member: tRNA sulfurtransferase, gene thiI (VC_0894), UniProt Q9KTK8, EC 2.8.1.4
  [ThiI sulfur-carrier protein]-S-sulfanyl-L-cysteine + a uridine in tRNA + 2 reduced [2Fe-2S]-[ferredoxin] + ATP + H(+) = [ThiI sulfur-carrier protein]-L-cysteine + a 4-thiouridine in tRNA + 2 oxidized [2Fe-2S]-[ferredoxin] + AMP + diphosphate [RHEA:24176]
  [ThiS sulfur-carrier protein]-C-terminal Gly-Gly-AMP + S-sulfanyl-L-cysteinyl-[cysteine desulfurase] + AH2 = [ThiS sulfur-carrier protein]-C-terminal-Gly-aminoethanethioate + L-cysteinyl-[cysteine desulfurase] + A + AMP + 2 H(+) [RHEA:43340]
  Location: Cytoplasm
  Function: Catalyzes the ATP-dependent transfer of a sulfur to tRNA to produce 4-thiouridine in position 8 of tRNAs, which functions as a near-UV photosensor. Also catalyzes the transfer of sulfur to the sulfur carrier protein ThiS, forming ThiS-thiocarboxylate. This is a step in the synthesis of thiazole, in the thiamine biosynthesis pathway. The sulfur is donated as persulfide by IscS.
  Evidence for the pathway: by sequence model
